Organism: Mus musculus

Ligands in cell-cell communication lists:
- Sele (E-selectin): listed by CellChatDB v2, ConnectomeDB2025, LIANA mouse consensus, NicheNet v1; SELE signalling; cell-cell contact; PMID 11404363
- Fgf18 (Fibroblast growth factor 18): listed by ConnectomeDB2025; PMID 20023171
- Fgf2 (Fibroblast growth factor 2): listed by NicheNet v1; predicted

Receptor: Glg1
Protein name: Golgi apparatus protein 1